# 2-Bromomaleylacetate
KEGG compound C16249

Properties
  Formula: C6H5BrO5
  Exact mass: 235.9320
  Mol weight: 237.00

Reactions
  2-Bromomaleylacetate + NADH + H+ <=> 2-Maleylacetate + NAD+ + Bromide (R07781, EC 1.3.1.32)
  2,6-Dibromohydroquinone <=> 2-Bromomaleylacetate (R07785)

Pathways
  Fluorobenzoate degradation (map00364)
  Microbial metabolism in diverse environments (map01120)
  Degradation of aromatic compounds (map01220)

Cross-references
  PubChem: 47205557
  ChEBI: 19480
  J-GLOBAL: J2.799.189K
